# Pentylenetetrazole
KEGG compound C13692
Also called: Pentetrazol

Properties
Formula: C6H10N4
Exact mass: 138.0905
Mol weight: 138.17

Comment
Same as: D07409

Cross-references
CAS: 54-95-5
PubChem: 586281
ChEBI: 34910
J-GLOBAL: J22.644K
